flavone
organism not stated, Comparative Toxicogenomics Database, MeSH C043562

Flavone results in decreased activity of protein:
- CYP1A1, CYP1A2 (PMID 19563207)
- SLC22A2 (PMID 37057715)
- TNKS (PMID 24900770)

Flavone binds to protein:
- AR (PMID 25349334)

Flavone results in decreased susceptibility to protein:
- IL6 (PMID 23782265)

Interactions in context:
- flavone inhibits the reaction [IL6 protein promotes the reaction [STAT3 protein results in increased expression of CCL2]] (PMID 23782265)
- flavone inhibits the reaction [IL6 protein results in increased phosphorylation of and results in increased activity of STAT3 protein] (PMID 23782265)
- flavone promotes the reaction [Colforsin inhibits the reaction [IL6 protein results in increased phosphorylation of and results in increased activity of STAT3 protein]] (PMID 23782265)
